MNXR143834: 5-alpha-androstan-3alpha,17beta-diol 3-dehydrogenase

Reaction: NAD(P) (MNXM137) + 5alpha-androstane-3alpha,17beta-diol (MNXM729267) = NAD(P)H (MNXM162231) + 17beta-hydroxy-5alpha-androstan-3-one (MNXM730284)
Not balanced or not checked.
Compounds:
- NAD(P) (MNXM137; metacycM:NAD-P-OR-NOP), C21H25N7O14P2*, charge -1, SMILES [*]O[C@@H]1[C@H](O)[C@@H](COP(=O)([O-])OP(=O)([O-])OC[C@H]2O[C@@H]([N+]3=CC=CC(C(N)=O)=C3)[C@H](O)[C@@H]2O)O[C@H]1N1C=NC2=C(N)N=CN=C21
- 5alpha-androstane-3alpha,17beta-diol (MNXM729267; chebi:36713), C19H32O2, charge 0, SMILES C[C@]12CC[C@@H](O)C[C@@H]1CC[C@@H]1[C@@H]2CC[C@]2(C)[C@@H](O)CC[C@@H]12
- NAD(P)H (MNXM162231; metacycM:NADH-P-OR-NOP), C21H26N7O14P2*, charge -2, SMILES [*]O[C@@H]1[C@H](O)[C@@H](COP(=O)([O-])OP(=O)([O-])OC[C@H]2O[C@@H](N3C=CCC(C(N)=O)=C3)[C@H](O)[C@@H]2O)O[C@H]1N1C=NC2=C1N=CN=C2N
- 17beta-hydroxy-5alpha-androstan-3-one (MNXM730284; chebi:16330), C19H30O2, charge 0, SMILES C[C@]12CCC(=O)C[C@@H]1CC[C@@H]1[C@@H]2CC[C@]2(C)[C@@H](O)CC[C@@H]12
EC numbers: 1.1.1.213 (3alpha-hydroxysteroid dehydrogenase (Re-specific))

The same reaction in each source database:
- MetaCyc RXN-12264 (5-alpha-androstan-3alpha,17beta-diol 3-dehydrogenase): 5-alpha-androstan-3alpha,17beta-diol + NAD(P)+ <=> 5alpha-dihydrotestosterone + NAD(P)H + H+
- ModelSEED rxn22725 (3alpha-hydroxysteroid dehydrogenase (A-specific); 5-alpha-androstan-3alpha,17beta-diol 3-dehydrogenase; RXN-12264.c): 3alpha-androstanediol + NAD-P-OR-NOP = H+ + Androstanolone + NADH-P-OR-NOP
